Reaction catalysed:
- scyllo-inositol + NAD(+) = scyllo-inosose + NADH + H(+)
Rhea reactions: scyllo-inositol + NAD(+) = scyllo-inosose + NADH + H(+) (RHEA:17613)
Pathways recorded on its proteins:
- Polyol metabolism (1)

Swiss-Prot proteins (1 in 1 organisms):
- Bacillus subtilis (strain 168): iolX (P40332)

This is EC 1.1.1.370, scyllo-inositol 2-dehydrogenase (NAD(+)).
Class: Oxidoreductases (EC 1.-.-.-) > Acting on the CH-OH group of donors (EC 1.1.-.-) > With NAD(+) or NADP(+) as acceptor (EC 1.1.1.-)
Comments:
- The enzyme, found in the bacterium Bacillus subtilis, has no activity with NADP(+) (cf. EC 1.1.1.371).
- It is part of a scyllo-inositol degradation pathway leading to acetyl-CoA.
